Automatic matches of the figure's words to Homo sapiens gene names (unchecked): XPA, XPC, PCNA, POLK
Automatic matches of the figure's words to Mus musculus gene names (unchecked): Xpa, Xpc, Pcna, Polk

Caption: (A) A bulky DNA lesion is recognized by XPC-RAD23B, which binds to the undamaged strand of DNA, allowing for the recruitment of TFIIH (B). The lesion is verified by XPD resulting in the recruitment of XPA, RPA, and XPG leading to formation of the preincision complex (C). ERCC1-XPF is recruited to the preincision complex through interaction with XPA leading to DNA incision 5′ to the damage (D), which produces a free 3′-OH group available for inititation of repair synthesis by the replication machinery, and in turn triggers 3′ incision by XPG (E). Repair synthesis is completed and DNA ligase IIIα or ligase I seals the nick to complete the process (F).
Paper: Regulation of endonuclease activity in human nucleotide excision repair. Adebanke F. Fagbemi, et al. DNA Repair (Amst). ;10(7):722-729. PMC3139800, F1
Pathway figure: Regulation of endonuclease activity in human nucleotide excision repair
